phosphatidylethanolamine ditetradec-7-enoyl (cpd15530) in ModelSEED biochemistry

formula C33H62NO8P, charge 0, mass 631.0

BiGG pe141

Formed in:
- ATP + tetradecenoate + 2-Acyl-sn-glycero-3-phosphoethanolamine tetradec-7-enoyl <=> PPi + AMP + phosphatidylethanolamine ditetradec-7-enoyl (rxn07948, EC 2.3.1.40)
- H2O [inside] + ATP [inside] + phosphatidylethanolamine ditetradec-7-enoyl [inside] => ADP [inside] + Phosphate [inside] + H+ [inside] + phosphatidylethanolamine ditetradec-7-enoyl [outside] (rxn09075)
- 2 H+ + phosphatidylserine ditetradec-7-enoyl <=> CO2 + phosphatidylethanolamine ditetradec-7-enoyl (rxn09199, EC 4.1.1.65)
Consumed in:
- H2O + phosphatidylethanolamine ditetradec-7-enoyl <=> H+ + tetradecenoate + 2-Acyl-sn-glycero-3-phosphoethanolamine tetradec-7-enoyl (rxn09132, EC 3.1.1.32)
- H2O + phosphatidylethanolamine ditetradec-7-enoyl <=> H+ + tetradecenoate + 1-Acyl-sn-glycero-3-phosphoethanolamine tetradec-7-enoyl (rxn09153, EC 3.1.1.4)